Organism: Bacillus subtilis 168
Source: DBTBS 4.1

Genes
Genes Synonyms Direction Genome position Function COG ID
yxaG
- 4105268..4106281

 
yxaH
- 4104929..4106137 COG2311S

Operon evidence: Northern blotting (2.5 kb transcript)
Reference: Yoshida K, et al. (2004), Yoshida K, et al. (2000)

Promoters

Binding factor Regulation Location Absolute position Binding seq.(cis-element) Experimental evidence
LmrA Negative ND 4107265..4107334 TCCTACAATTATATAGAACGGTCTAGACAAATGAATGATAATATATAGACTGGTCTAAATTGGAGGAAGC Yoshida K, et al. (2004): GS AR FT

Terminator

Terminator sequence Absolute position Position from stop codon Free energy [kcal/mol] Downstream of
CAAAAGTCTAGATGCCTATTGGCGTCTAGACTTTTTTCTATTATTT
     >>>>>>>>>>>    <<<<<<<<<<<
4104909..4104934
-5..20
-19.5
yxaH

Regulated operon: yxaGH
